YNCK0018C (SGD:S000006540)
Organism: Saccharomyces cerevisiae S288C
Type: Gene Ontology causal activity model

Annotated activities:
- YNCK0018C acts in translational elongation [PMID 9023104]
- YNCK0018C has triplet codon-amino acid adaptor activity [PMID 9023104]
Other statements:
- YNCK0018C (located in cytosol) [PMID 9023104]